RHEA:46324: 3-oxochol-4-en-22-oyl-CoA + A = 3-oxochola-4,17-dien-22-oyl-CoA + AH2

Left side:
- 3-oxochol-4-en-22-oyl-CoA [3-oxo-23,24-bisnorchol-4-en-22-oyl-CoA(4−)]: CHEBI:83792; formula C43H62N7O18P3S, charge -4; SMILES C[C@H](C(=O)SCCNC(=O)CCNC(=O)[C@H](O)C(C)(C)COP(=O)([O-])OP(=O)([O-])OC[C@H]1O[C@@H](n2cnc3c(N)ncnc32)[C@H](O)[C@@H]1OP(=O)([O-])[O-])[C@H]1CC[C@H]2[C@@H]3CCC4=CC(=O)CC[C@]4(C)[C@H]3CC[C@]12C
- A [hydrogen acceptor]: CHEBI:13193; formula R, charge 0; SMILES *
Right side:
- 3-oxochola-4,17-dien-22-oyl-CoA [20-methyl-3-oxopregna-4,17-dien-21-oyl-CoA(4−)]: CHEBI:86020; formula C43H60N7O18P3S, charge -4; SMILES CC(C(=O)SCCNC(=O)CCNC(=O)[C@H](O)C(C)(C)COP(=O)([O-])OP(=O)([O-])OC[C@H]1O[C@@H](n2cnc3c(N)ncnc32)[C@H](O)[C@@H]1OP(=O)([O-])[O-])=C1CC[C@H]2[C@@H]3CCC4=CC(=O)CC[C@]4(C)[C@H]3CC[C@]12C
- AH2 [hydrogen donor]: CHEBI:17499; formula H2R, charge 0; SMILES [H]*[H]
Reaction SMILES (left to right): [H][C@@]12CCC3=CC(=O)CC[C@]3(C)[C@@]1([H])CC[C@@]1(C)[C@@]2([H])CC[C@]1([H])[C@]([H])(C)C(=O)SCCNC(=O)CCNC(=O)[C@H](O)C(C)(C)COP(=O)([O-])OP(=O)([O-])OC[C@H]1O[C@@H](N2C=NC3=C2N=CN=C3N)[C@H](O)[C@@H]1OP(=O)([O-])[O-].*>>[H][C@@]12CCC3=CC(=O)CC[C@]3(C)[C@@]1([H])CC[C@]1(C)C(=C(C)C(=O)SCCNC(=O)CCNC(=O)[C@H](O)C(C)(C)COP(=O)([O-])OP(=O)([O-])OC[C@H]3O[C@@H](N4C=NC5=C4N=CN=C5N)[C@H](O)[C@@H]3OP(=O)([O-])[O-])CC[C@@]21[H].[H]*[H]
Status: approved, chemically balanced.
Cross-references: MetaCyc RXN-12743

Enzymes curated in Swiss-Prot (2 proteins, 1 organisms):
- Mycobacterium tuberculosis (strain ATCC 25618 / H37Rv): fadE28, Acyl-CoA dehydrogenase FadE28 (P71857; experimental; PMID:23560677, PMID:26161441); fadE29, Acyl-CoA dehydrogenase FadE29 (P71858; experimental; PMID:23560677, PMID:26161441)

Literature: PMID:23560677, PMID:26161441, PMID:22045806
